TNRC6B: pathway-derived functional interactions
Reactome functional interaction network. Organism: Homo sapiens.

- TNRC6B is functionally linked, without direction, to [same complex, same reaction, shared input] AGO1, AGO2, AGO3, AGO4, MOV10.
- TNRC6B is functionally linked, without direction, to [same reaction, shared input] TNRC6A, TNRC6C.